Curated chemical-gene interactions, Comparative Toxicogenomics Database (part 1 of 2)
Organism: Homo sapiens

The compound results in increased expression of protein:
- CXCL8, IL1B, IL6, PTGS2, TNF (PMID 12946449)
- CD63, ENPP3 (PMID 19887118)
- ITGAM, ITGB2 (PMID 10215738)
- SELP (PMID 11116075)
- VEGFA (PMID 17377739)

The compound results in increased phosphorylation of protein:
- FGR, HCK, LYN, PLCG2, SRC, VAV1 (PMID 25980585)
- MAPK1, MAPK3 (PMID 15494208)
- AKT1 (PMID 15925284)

The compound results in increased secretion of protein:
- CTSG (PMID 25980585)
- CXCL8 (PMID 11566077)
- ELANE (PMID 21457779)
- GUSB (PMID 11944907)
- MPO (PMID 16601795)
- PLA2G5 (PMID 11741884)
- VEGFA (PMID 17459229)

The compound results in increased activity of protein:
- BAX, CASP3, CASP9 (PMID 20130848)
- MPO (PMID 22906169)
- PLA2G5 (PMID 11741884)

The compound affects the localization of protein:
- ARF1, ARF6 (PMID 10931844)
- NCF1, TEC (PMID 25980585)

The compound results in increased expression of mRNA:
- CXCL8 (PMID 17459229)
- PTGS2 (PMID 12946449)
- VEGFA (PMID 17377739)

The compound results in increased cleavage of protein:
- CD38 (PMID 15494208)

Interactions in context:
- ADA protein promotes the reaction [the compound results in increased abundance of Superoxides] (PMID 10947063)
- cyclosporin H inhibits the reaction [the compound results in increased phosphorylation of AKT1 protein] (PMID 34144024)
- epsilon-viniferin inhibits the reaction [the compound results in increased phosphorylation of AKT1 protein] (PMID 34144024)
- Resveratrol inhibits the reaction [the compound results in increased phosphorylation of AKT1 protein] (PMID 15925284)
- Wortmannin inhibits the reaction [the compound results in increased phosphorylation of AKT1 protein] (PMID 34144024)
- ALOX5 protein promotes the reaction [the compound results in increased expression of SELP protein] (PMID 11116075)
- the compound results in increased phosphorylation of and results in increased activity of ALOX5 protein (PMID 10779545)
- SB 203580 inhibits the reaction [the compound results in increased phosphorylation of and results in increased activity of ALOX5 protein] (PMID 10779545)
- [zileuton results in decreased activity of ALOX5 protein] inhibits the reaction [the compound results in increased abundance of Leukotriene C4] (PMID 9495842)
- 1-Butanol inhibits the reaction [ARF6 protein affects the reaction [the compound results in increased abundance of Superoxides]] (PMID 10931844)
- 1-Butanol inhibits the reaction [ARF6 protein mutant form promotes the reaction [the compound results in increased abundance of Superoxides]] (PMID 10931844)
- 2,3-Diphosphoglycerate inhibits the reaction [ARF6 protein affects the reaction [the compound results in increased abundance of Superoxides]] (PMID 10931844)
- 2,3-Diphosphoglycerate inhibits the reaction [ARF6 protein mutant form promotes the reaction [the compound results in increased abundance of Superoxides]] (PMID 10931844)
- ARF6 protein affects the reaction [the compound results in increased abundance of Superoxides] (PMID 10931844)
- ARF6 protein mutant form promotes the reaction [the compound results in increased abundance of Superoxides] (PMID 10931844)
- Melatonin inhibits the reaction [the compound results in increased activity of CASP3 protein] (PMID 20130848)
- Melatonin inhibits the reaction [the compound results in increased activity of CASP9 protein] (PMID 20130848)
- SB 203580 inhibits the reaction [the compound results in increased cleavage of CD38 protein] (PMID 15494208)
- Mustard Gas promotes the reaction [the compound results in increased expression of CD63 protein] (PMID 22036725)
- Quercetin affects the reaction [the compound results in increased expression of CD63 protein] (PMID 19887118)
- SB 203580 inhibits the reaction [Mustard Gas promotes the reaction [the compound results in increased expression of CD63 protein]] (PMID 22036725)
- cyclosporin H inhibits the reaction [the compound results in increased secretion of CTSG protein] (PMID 34144024)
- epsilon-viniferin inhibits the reaction [the compound results in increased secretion of CTSG protein] (PMID 34144024)
- honokiol inhibits the reaction [the compound results in increased secretion of CTSG protein] (PMID 25980585)
- N-(2-cyclohexyloxy-4-nitrophenyl)methanesulfonamide inhibits the reaction [the compound results in increased expression of CXCL8 protein] (PMID 12946449)
- nimesulide inhibits the reaction [the compound results in increased expression of CXCL8 protein] (PMID 12946449)
- nordy inhibits the reaction [the compound results in increased expression of CXCL8 mRNA] (PMID 17459229)
- nordy inhibits the reaction [the compound results in increased secretion of CXCL8 protein] (PMID 17459229)
- 2-(2-fluorobenzamido)benzoate ethyl ester inhibits the reaction [the compound results in increased secretion of ELANE protein] (PMID 21457779)
- [Cytochalasin B co-treated with the compound] results in increased secretion of ELANE protein (PMID 19686721)
- pirinixic acid analog inhibits the reaction [[Cytochalasin B co-treated with the compound] results in increased secretion of ELANE protein] (PMID 19686721)
- Quercetin affects the reaction [the compound results in increased expression of ENPP3 protein] (PMID 19887118)
- 1-Butanol inhibits the reaction [[the compound co-treated with dihydrocytochalasin B] results in increased activity of FGR protein] (PMID 11078731)
- the compound binds to and results in increased activity of FPR1 protein (PMID 17520823)
- epigallocatechin gallate inhibits the reaction [the compound results in increased secretion of GUSB protein] (PMID 11944907)
- N-(2-cyclohexyloxy-4-nitrophenyl)methanesulfonamide inhibits the reaction [the compound results in increased expression of IL1B protein] (PMID 12946449)
- nimesulide inhibits the reaction [the compound results in increased expression of IL1B protein] (PMID 12946449)
- N-(2-cyclohexyloxy-4-nitrophenyl)methanesulfonamide inhibits the reaction [the compound results in increased expression of IL6 protein] (PMID 12946449)
- nimesulide inhibits the reaction [the compound results in increased expression of IL6 protein] (PMID 12946449)
- ITGA2B protein promotes the reaction [the compound results in increased expression of SELP protein] (PMID 11116075)
- 2-(2-fluorobenzamido)benzoate ethyl ester inhibits the reaction [the compound results in increased expression of ITGAM protein] (PMID 21457779)
- dimemorfan inhibits the reaction [the compound results in increased expression of ITGAM protein] (PMID 18500357)
- Foropafant inhibits the reaction [the compound results in increased expression of ITGAM protein] (PMID 11116075)
- KT 5720 inhibits the reaction [2-(2-fluorobenzamido)benzoate ethyl ester inhibits the reaction [the compound results in increased expression of ITGAM protein]] (PMID 21457779)
- N-(2-(4-bromocinnamylamino)ethyl)-5-isoquinolinesulfonamide inhibits the reaction [2-(2-fluorobenzamido)benzoate ethyl ester inhibits the reaction [the compound results in increased expression of ITGAM protein]] (PMID 21457779)
- N-(2-(4-bromocinnamylamino)ethyl)-5-isoquinolinesulfonamide inhibits the reaction [Rolipram inhibits the reaction [the compound results in increased expression of ITGAM protein]] (PMID 21457779)
- N-(2-(4-bromocinnamylamino)ethyl)-5-isoquinolinesulfonamide promotes the reaction [the compound results in increased expression of ITGAM protein] (PMID 21457779)
- plaunotol inhibits the reaction [the compound results in increased expression of ITGAM protein] (PMID 10215738)
- Rolipram inhibits the reaction [the compound results in increased expression of ITGAM protein] (PMID 21457779)
- Staurosporine inhibits the reaction [the compound results in increased expression of ITGAM protein] (PMID 18500357)
- 1,2-bis(2-aminophenoxy)ethane N,N,N',N'-tetraacetic acid acetoxymethyl ester inhibits the reaction [the compound results in increased expression of ITGB2 protein] (PMID 16393473)
- acteoside inhibits the reaction [the compound results in increased expression of ITGB2 protein] (PMID 16393473)
- crenatoside inhibits the reaction [the compound results in increased expression of ITGB2 protein] (PMID 16393473)
- plaunotol inhibits the reaction [the compound results in increased expression of ITGB2 protein] (PMID 10215738)
- AG 1879 inhibits the reaction [the compound results in increased phosphorylation of LYN protein] (PMID 25980585)
- honokiol inhibits the reaction [the compound results in increased phosphorylation of LYN protein] (PMID 25980585)
- cyclosporin H inhibits the reaction [the compound results in increased phosphorylation of MAPK1 protein] (PMID 34144024)
- epsilon-viniferin inhibits the reaction [the compound results in increased phosphorylation of MAPK1 protein] (PMID 34144024)
- Grape Seed Proanthocyanidins inhibits the reaction [the compound results in increased phosphorylation of MAPK1 protein] (PMID 19167369)
- honokiol inhibits the reaction [the compound results in increased phosphorylation of MAPK1 protein] (PMID 25980585)
- the compound results in increased phosphorylation of and results in increased activity of MAPK1 protein (PMID 11427526, 17377739, 19697996)
- nordy inhibits the reaction [the compound results in increased phosphorylation of and results in increased activity of MAPK1 protein] (PMID 17377739)
- Pentoxifylline inhibits the reaction [the compound results in increased phosphorylation of and results in increased activity of MAPK1 protein] (PMID 19697996)
- PLD1 protein affects the reaction [the compound results in increased phosphorylation of and results in increased activity of MAPK1 protein] (PMID 11427526)
- Qingdai compound inhibits the reaction [the compound results in increased phosphorylation of MAPK1 protein] (PMID 19559779)
- Resveratrol inhibits the reaction [the compound results in increased phosphorylation of MAPK1 protein] (PMID 16212921)
- the compound results in increased phosphorylation of and results in increased activity of MAPK14 protein (PMID 17406807)
- Omeprazole inhibits the reaction [the compound results in increased phosphorylation of MAPK14 protein] (PMID 17406807)
- cyclosporin H inhibits the reaction [the compound results in increased phosphorylation of MAPK3 protein] (PMID 34144024)
- epsilon-viniferin inhibits the reaction [the compound results in increased phosphorylation of MAPK3 protein] (PMID 34144024)
- Grape Seed Proanthocyanidins inhibits the reaction [the compound results in increased phosphorylation of MAPK3 protein] (PMID 19167369)
- honokiol inhibits the reaction [the compound results in increased phosphorylation of MAPK3 protein] (PMID 25980585)
- the compound results in increased phosphorylation of and results in increased activity of MAPK3 protein (PMID 11427526, 17377739, 19697996)
- nordy inhibits the reaction [the compound results in increased phosphorylation of and results in increased activity of MAPK3 protein] (PMID 17377739)
- Pentoxifylline inhibits the reaction [the compound results in increased phosphorylation of and results in increased activity of MAPK3 protein] (PMID 19697996)
- PLD1 protein affects the reaction [the compound results in increased phosphorylation of and results in increased activity of MAPK3 protein] (PMID 11427526)
- Qingdai compound inhibits the reaction [the compound results in increased phosphorylation of MAPK3 protein] (PMID 19559779)
- Resveratrol inhibits the reaction [the compound results in increased phosphorylation of MAPK3 protein] (PMID 16212921)
- the compound results in increased phosphorylation of and results in increased activity of MAPK8 protein (PMID 17377739)
- nordy inhibits the reaction [the compound results in increased phosphorylation of and results in increased activity of MAPK8 protein] (PMID 17377739)
- Carvedilol inhibits the reaction [the compound results in increased secretion of MPO protein] (PMID 16601795, 18987595)
- diphenyleneiodonium inhibits the reaction [manganese chloride promotes the reaction [the compound results in increased activity of MPO protein]] (PMID 22906169)
- manganese chloride promotes the reaction [the compound results in increased activity of MPO protein] (PMID 22906169)
- Sodium Azide inhibits the reaction [manganese chloride promotes the reaction [the compound results in increased activity of MPO protein]] (PMID 22906169)
- Wortmannin inhibits the reaction [the compound results in increased secretion of MPO protein] (PMID 18987595)
- AG 1879 inhibits the reaction [the compound affects the localization of NCF1 protein] (PMID 25980585)
- bisindolylmaleimide I inhibits the reaction [the compound affects the localization of NCF1 protein] (PMID 25980585)
- honokiol inhibits the reaction [the compound affects the localization of NCF1 protein] (PMID 25980585)
- PLA2G4A protein promotes the reaction [the compound results in increased metabolism of Leukotriene B4] (PMID 11741884)
- PLA2G5 protein promotes the reaction [the compound results in increased abundance of Arachidonic Acid] (PMID 9495842)
- PLA2G5 protein promotes the reaction [the compound results in increased abundance of Leukotriene C4] (PMID 9495842)
- AG 1879 inhibits the reaction [the compound results in increased phosphorylation of PLCG2 protein] (PMID 25980585)
- honokiol inhibits the reaction [the compound results in increased phosphorylation of PLCG2 protein] (PMID 25980585)
- PTAFR protein promotes the reaction [the compound results in increased expression of SELP protein] (PMID 11116075)
- Foropafant inhibits the reaction [the compound results in increased expression of SELP protein] (PMID 11116075)
- MK-886 inhibits the reaction [the compound results in increased expression of SELP protein] (PMID 11116075)
- SR 121566 inhibits the reaction [the compound results in increased expression of SELP protein] (PMID 11116075)
- zileuton inhibits the reaction [the compound results in increased expression of SELP protein] (PMID 11116075)
- AG 1879 inhibits the reaction [the compound results in increased phosphorylation of SRC protein] (PMID 25980585, 34144024)
- cyclosporin H inhibits the reaction [the compound results in increased phosphorylation of SRC protein] (PMID 34144024)
- epsilon-viniferin inhibits the reaction [the compound results in increased phosphorylation of SRC protein] (PMID 34144024)
- honokiol inhibits the reaction [the compound results in increased phosphorylation of SRC protein] (PMID 25980585)
- AG 1879 inhibits the reaction [the compound affects the localization of TEC protein] (PMID 25980585)
- honokiol inhibits the reaction [the compound affects the localization of TEC protein] (PMID 25980585)
- Cyclosporine inhibits the reaction [[the compound co-treated with TNF protein] results in increased abundance of Superoxides] (PMID 11121130)
- [the compound co-treated with TNF protein] results in increased abundance of Superoxides (PMID 11121130)
- Tacrolimus inhibits the reaction [[the compound co-treated with TNF protein] results in increased abundance of Superoxides] (PMID 11121130)
- TNFAIP6 protein modified form results in decreased susceptibility to the compound (PMID 12401803)
- Masoprocol inhibits the reaction [the compound results in increased expression of VEGFA mRNA] (PMID 17520823)
- Masoprocol inhibits the reaction [the compound results in increased secretion of VEGFA protein] (PMID 17520823)
- nordy inhibits the reaction [the compound results in increased expression of VEGFA mRNA] (PMID 17377739, 17459229)
- nordy inhibits the reaction [the compound results in increased secretion of VEGFA protein] (PMID 17459229)

Effects on cell and tissue processes:
- [the compound co-treated with 2-(2-fluorobenzamido)benzoate ethyl ester] results in increased activation of protein kinase A activity, in Neutrophils, Cells, Cultured (PMID 21457779)
- [the compound co-treated with Rolipram] results in increased activation of protein kinase A activity, in Neutrophils, Cells, Cultured (PMID 21457779)
- 2-(2-fluorobenzamido)benzoate ethyl ester inhibits the reaction [the compound results in increased activation of protein kinase B activity], in Neutrophils, Cells, Cultured (PMID 21457779)
- KT 5720 inhibits the reaction [2-(2-fluorobenzamido)benzoate ethyl ester inhibits the reaction [the compound results in increased activation of protein kinase B activity]], in Neutrophils, Cells, Cultured (PMID 21457779)
- N-(2-(4-bromocinnamylamino)ethyl)-5-isoquinolinesulfonamide inhibits the reaction [2-(2-fluorobenzamido)benzoate ethyl ester inhibits the reaction [the compound results in increased activation of protein kinase B activity]], in Neutrophils, Cells, Cultured (PMID 21457779)
- N-(2-(4-bromocinnamylamino)ethyl)-5-isoquinolinesulfonamide promotes the reaction [the compound results in increased activation of protein kinase B activity], in Neutrophils, Cells, Cultured (PMID 21457779)
- the compound results in increased activation of protein kinase B activity, in Neutrophils, Cells, Cultured (PMID 21457779)
- Melatonin inhibits the reaction [[the compound results in increased calcium-mediated signaling] which results in increased apoptotic process], in Neutrophils, Cells, Cultured (PMID 20130848)
- [the compound results in increased calcium-mediated signaling] which results in increased apoptotic process, in Neutrophils, Cells, Cultured (PMID 20130848)
- Egtazic Acid inhibits the reaction [the compound results in increased calcium ion import across plasma membrane], in Neutrophils, Cells, Cultured (PMID 8549643)
- the compound results in increased calcium ion import across plasma membrane, in Neutrophils, Cells, Cultured (PMID 8549643)
- the compound results in increased calcium ion import across plasma membrane, in Neutrophils (PMID 18639531)
- nickel chloride inhibits the reaction [the compound results in increased calcium ion import across plasma membrane], in Neutrophils, Cells, Cultured (PMID 8549643)
- quercetin 3-O-glucuronide inhibits the reaction [the compound results in increased calcium ion import across plasma membrane], in Neutrophils (PMID 18639531)
- tolfenamic acid inhibits the reaction [the compound results in increased calcium ion import across plasma membrane], in Neutrophils, Cells, Cultured (PMID 8549643)
- the compound results in increased calcium-mediated signaling, in Neutrophils (PMID 17406807)
- the compound results in increased calcium-mediated signaling, in Neutrophils, Cells, Cultured (PMID 20130848)
- Nigericin inhibits the reaction [Omeprazole inhibits the reaction [the compound results in increased calcium-mediated signaling]], in Neutrophils (PMID 17406807)
- Omeprazole inhibits the reaction [the compound results in increased calcium-mediated signaling], in Neutrophils (PMID 17406807)
- the compound promotes the reaction [Rolipram affects cAMP metabolic process], in Neutrophils, Cells, Cultured (PMID 21457779)
- the compound promotes the reaction [[Rolipram affects cAMP metabolic process] which results in increased abundance of Cyclic AMP], in Neutrophils, Cells, Cultured (PMID 21457779)
- the compound results in increased cell adhesion, in Granulocytes (PMID 24799603)
- myrtenol inhibits the reaction [the compound results in increased cell chemotaxis], in Neutrophils (PMID 28559105)
- the compound results in increased cell chemotaxis, in Blood, Neutrophils (PMID 3390181)
- the compound results in increased cell chemotaxis, in Blood, Leukocytes, Mononuclear (PMID 3390181)
- the compound results in increased cell chemotaxis, in Neutrophils (PMID 28559105)
- epsilon-viniferin inhibits the reaction [the compound affects cellular calcium ion homeostasis], in Neutrophils, Intracellular Space (PMID 34144024)
- the compound affects cellular calcium ion homeostasis, in Neutrophils, Intracellular Space (PMID 34144024)
- 2-(2-amino-3-methoxyphenyl)-4H-1-benzopyran-4-one inhibits the reaction [the compound results in increased cellular respiration], in Neutrophils (PMID 19697996)
- the compound results in increased cellular respiration, in Neutrophils (PMID 19697996)
- Pentoxifylline inhibits the reaction [the compound results in increased cellular respiration], in Neutrophils (PMID 19697996)
- SB 203580 inhibits the reaction [the compound results in increased cellular respiration], in Neutrophils (PMID 19697996)
- Auranofin inhibits the reaction [the compound results in increased histamine secretion mediated by immunoglobulin], in Basophils (PMID 6206106)
- the compound results in increased histamine secretion mediated by immunoglobulin, in Basophils (PMID 1707400, 2437919, 6206106)
- the compound results in increased histamine secretion mediated by immunoglobulin, in Skin (PMID 1707400)
- the compound results in increased histamine secretion mediated by immunoglobulin, in Lung (PMID 1707400)
- the compound results in increased histamine secretion mediated by immunoglobulin, in Leukocytes (PMID 2446520)
- Perphenazine inhibits the reaction [the compound results in increased histamine secretion mediated by immunoglobulin], in Basophils (PMID 2437919)
- W 7 inhibits the reaction [the compound results in increased histamine secretion mediated by immunoglobulin], in Basophils (PMID 2437919)
- 1-Methyl-3-isobutylxanthine affects the reaction [Alprostadil inhibits the reaction [the compound results in increased leukocyte chemotaxis]], in Neutrophils (PMID 1701793)
- 1-Methyl-3-isobutylxanthine affects the reaction [Colforsin inhibits the reaction [the compound results in increased leukocyte chemotaxis]], in Neutrophils (PMID 1701793)
- 1-Methyl-3-isobutylxanthine affects the reaction [Isoproterenol inhibits the reaction [the compound results in increased leukocyte chemotaxis]], in Neutrophils (PMID 1701793)
- Alprostadil inhibits the reaction [the compound results in increased leukocyte chemotaxis], in Neutrophils (PMID 1701793)
- Ascorbic Acid inhibits the reaction [Chenodeoxycholic Acid inhibits the reaction [the compound results in increased leukocyte chemotaxis]], in Neutrophils (PMID 11861947)
- Ascorbic Acid inhibits the reaction [Ursodeoxycholic Acid inhibits the reaction [the compound results in increased leukocyte chemotaxis]], in Neutrophils (PMID 11861947)
- Chenodeoxycholic Acid inhibits the reaction [the compound results in increased leukocyte chemotaxis], in Neutrophils (PMID 11861947)
- Clindamycin inhibits the reaction [the compound results in increased leukocyte chemotaxis], in Neutrophils (PMID 6318656)
- Colforsin inhibits the reaction [the compound results in increased leukocyte chemotaxis], in Neutrophils (PMID 1701793)
- Dapsone inhibits the reaction [the compound results in increased leukocyte chemotaxis], in Neutrophils (PMID 1732379, 3016092)
- Isoproterenol inhibits the reaction [the compound results in increased leukocyte chemotaxis], in Neutrophils (PMID 1701793)
- the compound results in increased leukocyte chemotaxis, in Neutrophils (PMID 11861947, 12016098, 1701793)
- the compound results in increased leukocyte chemotaxis, in Neutrophils, Cells, Cultured (PMID 7805766)
- the compound results in increased leukocyte chemotaxis, in Eosinophils (PMID 8067599)
- Nigericin inhibits the reaction [Omeprazole inhibits the reaction [the compound results in increased leukocyte chemotaxis]], in Neutrophils (PMID 17406807)
- Nigericin inhibits the reaction [Pantoprazole inhibits the reaction [the compound results in increased leukocyte chemotaxis]], in Neutrophils (PMID 17406807)
- nimesulide inhibits the reaction [the compound results in increased leukocyte chemotaxis], in Neutrophils, Cells, Cultured (PMID 7805766)

Compound: N-Formylmethionine Leucyl-Phenylalanine (MeSH D009240)
